antalarmin
Macaca mulatta, Comparative Toxicogenomics Database, MeSH C103016

Interactions in context:
- antalarmin affects the reaction [CRH protein results in increased abundance of Hydrocortisone] (PMID 14997174)
- antalarmin affects the reaction [CRH protein results in increased expression of POMC protein alternative form] (PMID 14997174)
